Reaction: 2-dehydro-3-deoxy-D-galactonate D-glyceraldehyde-lyase (pyruvate-forming)
KEGG reaction R10616

Equation:
2-Dehydro-3-deoxy-D-galactonate <=> Pyruvate + D-Glyceraldehyde

Compounds:
  Pyruvate (C00022, C3H4O3)
  D-Glyceraldehyde (C00577, C3H6O3)
  2-Dehydro-3-deoxy-D-galactonate (C01216, C6H10O6)

Substrate-product pairs:
  Pyruvate / 2-Dehydro-3-deoxy-D-galactonate (RC00307)
  D-Glyceraldehyde / 2-Dehydro-3-deoxy-D-galactonate (RC00435)

Pathways:
  Galactose metabolism (map00052)
  Metabolic pathways (map01100)
  Microbial metabolism in diverse environments (map01120)

Modules:
  Non-phosphorylative Entner-Doudoroff pathway, gluconate/galactonate => glycerate (M00309)

Enzymes:
  2-dehydro-3-deoxy-D-gluconate aldolase (EC 4.1.2.51)
  2-dehydro-3-deoxy-phosphogluconate/2-dehydro-3-deoxy-6-phosphogalactonate aldolase (EC 4.1.2.55)

Orthologs:
  2-dehydro-3-deoxy-phosphogluconate/2-dehydro-3-deoxy-6-phosphogalactonate aldolase (kdpgA, K11395)
  2-dehydro-3-deoxy-D-gluconate aldolase (kdgA, K18127)

Cross-references:
  RHEA: 46119
